Category: Reflex, Pendular
Organism: Homo sapiens
Source: DisGeNet, disease

Members (5):
- ABAT, ATXN7, CHRNB2, PMP22, TTPA